Pathway figure: Sources of proline in RPE
Paper: Proline metabolism and transport in retinal health and disease. Jianhai Du, et al. Amino Acids. 2021 Apr 19 :1-18. PMC8054134, F2
Text mining of the figure suggests these Homo sapiens genes: PYCR3, PYCR2, OAT, SLC6A20
Text mining of the figure suggests these Mus musculus genes: Pycr3, Pycr1, Pycr2, Oat

Caption: Sources of proline in RPE. Dietary proline is taken up by RPE cells likely through SLC6A20 transporter. Collagen and other proline-rich proteins are degraded via MMPs, and proline-containing fragments are further degraded into free proline by prolidase and prolinase enzymes. TIMPs are endogenous inhibitors of MMPs, whose mutation results in excess degradation of ECM. Proline is also generated via de novo synthesis from glutamate and ornithine substrates. Glutamate is converted into P5C intermediate through P5CS, which is then reduced to proline by PYCRs. Ornithine and arginine can also convert into proline via reverse reaction of OAT. Biosynthesis of proline is energetically expensive, requiring 2 NADPH and 1 ATP from glutamate or glutamine pathway, and 1 NAD(P)H from arginine or ornithine pathway. The genetic identity of transporters responsible for proline transport between cytosol and mitochondria is still unknown. αKG alpha-ketoglutarate, MMP matrix metalloproteinases, OAT ornithine aminotransferase, P5C pyrroline-5-carboxylate, P5CS P5C synthase, PYCR1,2,3 P5C reductase (isoforms 1,2,3), TIMP tissue inhibitors of MMP
